4 reactions in ModelSEED biochemistry, ordered through shared intermediates.

1. rxn00425 | serine racemase | L-Serine <=> D-Serine | EC 5.1.1.10, 5.1.1.18; dG'0 0.0 +/- 0.9 kcal/mol (Group contribution)
2. rxn45458 | unnamed reaction | D-Serine <=> H2O + Dehydroalanine
3. rxn41492 | unnamed reaction | Dehydroalanine <=> 2-iminopropanoate | dG'0 0.0 +/- 0.0 kcal/mol (eQuilibrator)
4. rxn44493 | unnamed reaction | NH3 + Pyruvate => H2O + 2-iminopropanoate

Name of this MetaCyc pathway: D-serine metabolism
Classes: D-Amino Acid Degradation; Other Amino Acid Degradation; Other Amino Acid Biosynthesis; Amino Acid Biosynthesis; Amino Acid Degradation; Degradation/Utilization/Assimilation
Contains: D-serine degradation